Emerging Role of Non-coding RNAs in Drug Resistance of Ovarian Cancer
The Emerging Role of Non-coding RNAs in Drug Resistance of Ovarian Cancer. Hua Lan, et al. Front Genet. 2021;12:693259. PMC8430835, F1

A summary diagram of miRNAs, lncRNAs, and circRNAs involved in the drug resistance of ovarian cancer. Several ncRNAs could participate in drug resistance of ovarian cancer by influencing cell apoptosis, proliferation, cell cycle, autophagy, DNA repair, and epithelial-mesenchymal transition through modulating the expression of downstream target genes and related signaling pathway.

Possible Homo sapiens genes, matched automatically to the figure's text: MIR1271, H19, MIR411, MIR873, UCA1, LINC01118, HOTAIR, MIR137, MALAT1, MIR622
Possible Mus musculus genes, matched automatically to the figure's text: H19, Chrf, Mir411, Hotair, Mir137, Malat1
